Enzyme: preflagellin peptidase
EC 3.4.23.52
Class: Hydrolases > Acting on peptide bonds (peptidases) > Aspartic endopeptidases
Also called: FlaK

[Reaction]
* Cleaves the signal peptide of 3 to 12 amino acids from the N-terminal of preflagellin, usually at Arg-Gly! or Lys-Gly!, to release flagellin.

[Comment]
* An aspartic peptidase from Archaea but not bacteria. In peptidase family A24 (type IV prepilin peptidase family).

[Orthologs]
* archaeal preflagellin peptidase FlaK (flaK, K07991)

[History]
* EC 3.4.23.52 created 2011

[References]
* Bardy SL and Jarrell KF. FlaK of the archaeon Methanococcus maripaludis possesses preflagellin peptidase activity. FEMS Microbiol Lett 208:53-9 (2002) PMID:11934494
* Ng SY et al. Different minimal signal peptide lengths recognized by the archaeal prepilin-like peptidases FlaK and PibD. J Bacteriol 191:6732-40 (2009) PMID:19717585
* Hu J et al. The crystal structure of GXGD membrane protease FlaK. Nature 475:528-31 (2011) PMID:21765428
